HSP90B2P
Organism: Homo sapiens
Identifier: Q58FF3
Protein name: Putative endoplasmin-like protein

Regulation collected from pathway and interaction resources:
- HSF1 (Heat shock factor protein 1) induces transcription of HSP90B2P [ExTRI, TRRUST, DoRothEA confidence D; PMID 10856293, 11820785, 12917326, 14707147, 15152009, 15221402, 15364926, 15497507, 15611166, 16007186, 16554822, 17213196, 17397396, 17897941, 18719389, 19597476, 21078672, 22216146, 22768106, 22804234, 23142227, 24165036]

Intercellular roles and location: intracellular